Organism: Lactobacillus helveticus (strain DPC 4571)

Member: Bifunctional protein GlmU, gene glmU (lhv_0235), UniProt A8YX58, EC 2.7.7.23, 2.3.1.157
  alpha-D-glucosamine 1-phosphate + acetyl-CoA = N-acetyl-alpha-D-glucosamine 1-phosphate + CoA + H(+) [RHEA:13725]
  N-acetyl-alpha-D-glucosamine 1-phosphate + UTP + H(+) = UDP-N-acetyl-alpha-D-glucosamine + diphosphate [RHEA:13509]
  Cofactors: Mg(2+)
  Location: Cytoplasm
  Function: Catalyzes the last two sequential reactions in the de novo biosynthetic pathway for UDP-N-acetylglucosamine (UDP-GlcNAc). The C-terminal domain catalyzes the transfer of acetyl group from acetyl coenzyme A to glucosamine-1-phosphate (GlcN-1-P) to produce N-acetylglucosamine-1-phosphate (GlcNAc-1-P), which is converted into UDP-GlcNAc by the transfer of uridine 5-monophosphate (from uridine 5-triphosphate), a reaction catalyzed by the N-terminal domain.
  Evidence for the pathway: by sequence model

Pathway: LPS lipid A biosynthesis (bacterial outer membrane biogenesis) in Lactobacillus helveticus (strain DPC 4571).
